Automatic matches of the figure's words to Homo sapiens gene names (unchecked): MFAP1, BECN1, PIK3C3, RAB8A, GSK3A, GSK3B, ATR, PIK3R4, ZMPSTE24, RPS27

Caption: The proposed regulatory mechanism of melanin-regulating signaling pathways in C. neoformans. In response to nutrient (particularly glucose) starvation, expression of the LAC1 laccase gene, which encodes a rate-limiting enzyme for eumelanin production in C. neoformans, is induced in manners dependent on Bzp4, Usv101, and Mbs1. Hob1 regulates nutrient starvation-mediated induction of BZP4 and basal expression of USV101 and MBS1. The RAM pathway, consisting of Cbk1 and Kic1 kinases, and Gsk3 mainly control induction of HOB1, whereas the Pro1 kinase weakly regulates it. Pkh202 suppresses nutrient starvation-mediated repression of MBS1. Bzp4 and Usv101 undergo nuclear translation upon nutrient starvation, but Mbs1 is constitutively localized in the nucleus. Both Gsk3 and Kic1 kinases regulate nuclear translocation of Bzp4, and Kic1 represses nuclear translocation of Usv101. BZP4 expression is also weakly regulated by Vps15, Met3, and Mps1 kinases. The HOG pathway negatively regulates BZP4 induction. However, the cAMP/PKA pathway and the Mec1 kinase promote LAC1 induction in a manner independent of Bzp4, Usv101, Hob1, and Mbs1 TFs. Both HOG and cAMP pathways promote induction of KIC1 in the RAM pathway upon nutrient starvation. The Vps15-Vps30-Vps34 complex is likely to be involved in melanin (MEL) production through vesicle trafficking. The cAMP pathway is also involved in laccase localization.
Paper: Unraveling Melanin Biosynthesis and Signaling Networks in Cryptococcus neoformans. Dongpil Lee, et al. mBio. 2019 Sep-Oct;10(5):e02267-19. PMC6775464, F10
Pathway figure: Proposed regulatory mechanism of melanin-regulating signaling pathways in C
